Type: synthetic organic, approved drug

Targets:
histone deacetylase 1 [HDAC1] (inhibitor, inhibition; pKi 11.8; human; PMID 20139990)
histone deacetylase 2 [HDAC2] (inhibitor, inhibition; pKi 10.4; human; PMID 20139990)
histone deacetylase 3 [HDAC3] (inhibitor, inhibition; pKi 9.8; human; PMID 20139990)
histone deacetylase 4 [HDAC4] (inhibitor, inhibition; pKi 7.7; human; PMID 20139990)
histone deacetylase 5 [HDAC5] (inhibitor, inhibition; pKi 6.3; human; PMID 20139990)
histone deacetylase 6 [HDAC6] (inhibitor, inhibition; pKi 8.0; human; PMID 20139990)
histone deacetylase 7 [HDAC7] (inhibitor, inhibition; pKi 5.9; human; PMID 20139990)
histone deacetylase 8 [HDAC8] (inhibitor, inhibition; pKi 9.8; human; PMID 20139990)
histone deacetylase 9 [HDAC9] (inhibitor, inhibition; pKi 6.0; human; PMID 20139990)

Ligand: romidepsin